# HrcA regulon

Organism: Chloroflexus aggregans DSM 9485
Source: RegPrecise 3
Regulator type: Transcription factor
Regulation mode: repressor
Size: 6 genes in 2 operons
Method: comparative genomics reconstruction; positions are relative to the first gene's start codon

Regulated operons:
- hrcA-grpE-dnaK-dnaJ. Site: TTAGCACTCTCGCCTCACGAGTGCTAA at -55 (score 7.6). Genes: hrcA (Cagg_2696): Heat-inducible transcription repressor HrcA; grpE (Cagg_2695): Heat shock protein GrpE; dnaK (Cagg_2694): Chaperone protein DnaK; dnaJ (Cagg_2693): Chaperone protein DnaJ.
- groES-groEL. Sites: TTAGCACTCAGTTTCGACGAGTGCTAA at -154 (score 6); TTAGCACTCTTGAGTTAACAGTGCTAA at -81 (score 7.6). Genes: groES (Cagg_0489): Heat shock protein 60 family co-chaperone GroES; groEL (Cagg_0488): Heat shock protein 60 family chaperone GroEL.

Biological process: Heat shock response
Effector: Heat shock
Regulator family: HrcA
Regulator locus tag: Cagg_2696
Regulog: HrcA - Chloroflexia
